MNXR142367: cytochrome-c reductase (menaquinol 7: 3 protons)

Reaction: 3 PMF (MNXM01) [side 1] + menaquinone-7 (MNXM12236) [side 2] + 2 Cytochrome c2 (MNXM731962) [side 2] = 3 PMF (MNXM01) [side 2] + 2 Cytochrome c3 (MNXM731953) [side 2] + menaquinol-7 [side 2]
Not balanced or not checked. Transport between compartments.
Compounds:
- PMF (MNXM01; mnx:PMF), H, charge 1, SMILES [H+]
- menaquinone-7 (MNXM12236; chebi:44245), C46H64O2, charge 0, SMILES CC(C)=CCC/C(C)=C/CC/C(C)=C/CC/C(C)=C/CC/C(C)=C/CC/C(C)=C/CC/C(C)=C/CC1=C(C)C(=O)C2=CC=CC=C2C1=O
- Cytochrome c2 (MNXM731962; seedM:cpd00110), C42H42FeN8O8S2*4, charge -2, SMILES [*]NC(=O)[C@H](CSC(C)C1=C(C)C2=N/C1=C\C1=C(C)C(CCC(=O)[O-])=C3/C=C4\N=C(/C=C5/C(C)=C(C(C)SC[C@H](NC([*])=O)C(=O)N[*])/C(=C/2)N5[Fe]N13)C(C)=C4CCC(=O)[O-])NC([*])=O
- Cytochrome c3 (MNXM731953; seedM:cpd00109), C42H42FeN8O8S2*4, charge -1, SMILES [*]NC(=O)[C@H](CSC(C)C1=C(C)C2=N/C1=C\C1=C(C)C(CCC(=O)[O-])=C3/C=C4\N=C(/C=C5/C(C)=C(C(C)SC[C@H](NC([*])=O)C(=O)N[*])/C(=C/2)N5[Fe+]N13)C(C)=C4CCC(=O)[O-])NC([*])=O
- menaquinol-7 (named as in the source reaction)
EC numbers: 1.10.2.2 (Transferred entry: 7.1.1.8)

The same reaction in each source database:
- ModelSEED rxn10044 (cytochrome-c reductase (menaquinol 7: 3 protons); CYOR3m): H+ [inside] + 2 Cytochrome c3+ [inside] + mql7 [inside] = 3 H+ [outside] + 2 Cytochrome c2+ [inside] + Menaquinone 7 [inside]
